Distinct developmental subnetworks regulate cardiac progenitor cell division and specification
Machine learning classification of cell-specific cardiac enhancers uncovers developmental subnetworks regulating progenitor cell division and cell fate specification. Shaad M. Ahmad, et al. Development. 2014 Feb 15;141(4):878-888. PMC3912831, F8

Distinct developmental subnetworks regulate cardiac progenitor cell division and specification. (A) Schematic of Jumu, CHES-1-like and Myb regulation of cardiac progenitor cell divisions by Polo kinase. The forkhead TFs Jumu and CHES-1-like regulate Polo kinase activity to mediate three distinct classes of cardiac progenitor cell divisions: asymmetric cell divisions, symmetric cell divisions, and an earlier round of cell division that determines the number of Svp progenitors (). Mutations in Myb result in defects in only the latter two categories of cell divisions, which also exhibit synergistic genetic interactions among Myb, jumu, CHES-1-like and polo. As Myb transcriptionally regulates polo (), Myb and the forkhead TFs act in concert to control Polo activity and thus govern both the symmetric and earlier class of cell divisions. (B) Schematic of the involvement of the Notch signaling pathway in the lineage decision between PCs and CCs for PC enhancers like that of Him. Modes of regulation activating and repressing target genes are shown as green and red arrows, respectively. In CCs, the enhancers of PC genes are repressed by the Su(H)-co-repressor complex. The Delta ligand expressed by CCs activates Notch receptor in neighboring PCs, with the resulting cleaved Nicd fragment associating with Su(H) and displacing the co-repressor. The consequent elimination of repressor complex binding in PCs is sufficient to initiate transcription due to the presence of other local TF activators, and is enhanced further by the Nicd-Su(H) complex.
